cco (ZFIN:ZDB-GENE-070117-2510)
Organism: Danio rerio
Type: Gene Ontology causal activity model

Annotated activities:
- ZDB-GENE-070117-2510 acts causally upstream of or within developmental pigmentation [mutant phenotype: PMID 9007256]